PABPN1L (Homo sapiens): relations recorded in Comparative Toxicogenomics Database

PABPN1L is affected by N(alpha)-methyl-L-tryptophan [PMID 31054353]; benzo[a]pyrene [PMID 27901495]; tebuconazole [PMID 30458266]; valproic acid [PMID 29154799].